Organism: Homo sapiens
Source: PhosphoSitePlus regulatory sites

Modified sites with a known effect (7):
- Y140 phosphorylation: PVTDWAWyKITDSED | domain Ig_3 | function: molecular association, regulation | process: carcinogenesis, induced; cell motility, induced | protein binding: MGAT5 (induced) | note: induce MMP-9 expression | PMID 32291412
- Y183 phosphorylation: MEADPGQyRCNGTSS | domain Ig_3 | function: molecular association, regulation | process: carcinogenesis, induced; cell motility, induced | protein binding: MGAT5 (induced) | note: induce MMP-9 expression | PMID 32291412
- S246 phosphorylation: LDDDDAGsAPLKSSG | function: activity, inhibited; phosphorylation | process: carcinogenesis, inhibited; cell growth, inhibited; cell motility, inhibited; signaling pathway regulation | note: inhibits Akt phosphorylation; decrease/inhibits STAT3 and Akt signaling | PMID 31016558
- S252 phosphorylation: GSAPLKSsGQHQNDK | function: molecular association, regulation; activity, inhibited; phosphorylation | process: carcinogenesis, inhibited; cell growth, inhibited; cell growth, induced; cell motility, inhibited; transcription, induced; signaling pathway regulation | protein binding: SMAD4 (induced) | note: inhibits Akt phosphorylation; decrease/inhibits STAT3 and Akt signaling | PMID 28684116; 31016558
- K350 ubiquitylation: FIYEKRRkPEDVLDD | process: carcinogenesis, induced; cell motility, induced; cell growth, induced; transcription, induced | PMID 26769849
- K366 ubiquitylation: DAGSAPLkSSGQHQN | process: carcinogenesis, induced; cell motility, induced; cell growth, induced; transcription, induced | PMID 26769849
- K375 ubiquitylation: SGQHQNDkGKNVRQR | process: carcinogenesis, induced; cell motility, induced; cell growth, induced; transcription, induced | PMID 26769849

Protein: BSG (basigin (Ok blood group))
Protein type: Immunoglobulin superfamily; Membrane protein, integral
UniProt: P35613-2
